Model of mTOR pathway activation following short-term PEMF exposure (minutes) and immediate examinations
Pulsed electromagnetic field applications: A corporate perspective. Erik I. Waldorff, et al. J Orthop Translat. 2017 Apr;9:60-68. PMC5822965, F5

Model of mTOR pathway activation following short-term PEMF exposure (minutes) and immediate examinations. Adapted from Patterson et al . mTOR – mechanistic target of rapamycin; PEMF – pulsed electromagnetic field; PI3 kinase – phosphatidylinositide 3-kinase; P85 – regulatory subunit of PI3 kinase; P110 – catalytic subunit of PI3 kinase; LY294002 – specific reversible inhibitor of PI3 kinase; Wortmannin – specific irreversible inhibitor of PI3 kinase; mTOR (FRAP) – mechanistic target of rapamycin (FKBP12–rapamycin-associated protein); Ser2448 – phospho-mTOR; P70 S6kinase – ribosomal protein S6 kinase beta-1; Thr389 – phospho-p70 S6 kinase; Col1 – collagen-1; ALP – alkaline phosphatase.

Automatic matches of the figure's words to Homo sapiens gene names (unchecked): MTOR, PI3, COL1A1, COL1A2, SART3
